NADH-ubiquinone oxidoreductase chain 5 (gene ND5, UniProt Q45M50, BMDBP00268)

Organism: Bos taurus
Type: enzyme
General function: Energy production and conversion
Specific function: Core subunit of the mitochondrial membrane respiratory chain NADH dehydrogenase (Complex I) that is believed to belong to the minimal assembly required for catalysis. Complex I functions in the transfer of electrons from NADH to the respiratory chain. The immediate electron acceptor for the enzyme is believed to be ubiquinone.

Associated metabolites
Ubiquinol; QH2; NADH; Ubiquinone; Ubiquinol-6